MNXR165504: amidase

Reaction: NH4(+) (MNXM729302) + a monocarboxylate (MNXM739614) = a monocarboxylic acid amide (MNXM731272) + H2O (WATER)
Not balanced or not checked.
Compounds:
- NH4(+) (MNXM729302; chebi:28938), H4N, charge 1, SMILES [H][N+]([H])([H])[H]
- a monocarboxylate (MNXM739614; chebi:35757), CO2*, charge -1, SMILES [*]C(=O)[O-]
- a monocarboxylic acid amide (MNXM731272; chebi:83628), CH2NO*, charge 0, SMILES [*]C(N)=O
- H2O (WATER; mnx:WATER), H2O, charge 0, SMILES [H]O[H]
EC numbers: 3.5.1.4 (amidase)

The same reaction in each source database:
- Rhea 12020: a monocarboxylic acid amide + H2O = a monocarboxylate + NH4(+)
